HCBF-C: pathway-derived functional interactions
Reactome functional interaction network. Organism: Homo sapiens.

HCBF-C is acted on by [activation] RB1.
HCBF-C is functionally linked, without direction, to [same complex] NFYA, NFYB.